A biochemical reaction

Equation
N-Acetylneuraminate <=> N-Acetyl-D-mannosamine + Pyruvate

Compounds
- Pyruvate (C00022, C3H4O3)
- N-Acetylneuraminate (C00270, C11H19NO9)
- N-Acetyl-D-mannosamine (C00645, C8H15NO6)

Substrate-product pairs
- N-Acetylneuraminate / N-Acetyl-D-mannosamine (RC00159)
- Pyruvate / N-Acetylneuraminate (RC00600)

Pathways
- Biosynthesis of various nucleotide sugars (map00541)
- Metabolic pathways (map01100)

The reaction described above: N-acetylneuraminate pyruvate-lyase (N-acetyl-D-mannosamine-forming)
KEGG reaction R01811

Enzymes
- N-acetylneuraminate lyase (EC 4.1.3.3)

Orthologs
- N-acetylneuraminate lyase (nanA, NPL, K01639): human NPL; E. coli nanA

Cross-references
- RHEA: 23299
